Escherichia_coli_MG1655_HMOs (BioModels MODEL2405300001): Aflatoxin biosynthesis
Organism: Escherichia coli
1 reaction and 4 genes.
The model assigns no subsystems; reactions are grouped by the KEGG pathway of their KEGG reaction, so a group may be only a fragment of its pathway.

- Acetyl-CoA + ATP + Bicarbonate → ADP + H+ + Malonyl CoA + Phosphate in the cytosol. Acetyl-CoA carboxylase (EC 6.4.1.2), encoded by (NP_414727.1 and NP_417722.1) or (NP_414727.1 and NP_416819.1 and NP_417722.1) or (NP_414727.1 and NP_416819.1 and NP_417721.1 and NP_417722.1).